Heterotrimeric G protein complex (GNAI1, GNB3, GNG5)
Homo sapiens, CORUM

Synonyms: GNAI1-GNB3-GNG5 complex; G protein alpha-beta-gamma trimer; G-protein alphai1-beta3-gamma5 complex
Functions: heterotrimeric G-protein complex; signal transduction; regulation of G protein-coupled receptor signaling pathway
Cell line: Sf9 cells
Purification: coimmunoprecipitation
Reference: PMID 25733868

Subunits (3):
- GNB3 (G protein subunit beta 3): Guanine nucleotide-binding protein G(I)/G(S)/G(T) subunit beta-3
- GNG5 (G protein subunit gamma 5): Guanine nucleotide-binding protein G(I)/G(S)/G(O) subunit gamma-5
- GNAI1 (G protein subunit alpha i1): Guanine nucleotide-binding protein G(i) subunit alpha-1
